C-type lectin-like receptors (CLRs)
Class: protein

Members:
1. C-type lectin domain family 4 member A: CLEC4A (C-type lectin domain family 4 member A)
2. C-type lectin domain family 4 member C: CLEC4C (C-type lectin domain family 4 member C)
3. CD209 molecule: CD209 (CD209 molecule)
4. C-type lectin domain family 7 member A: CLEC7A (C-type lectin domain containing 7A)
5. C-type lectin domain family 6 member A: CLEC6A (C-type lectin domain containing 6A)
6. C-type lectin domain family 4 member E: CLEC4E (C-type lectin domain family 4 member E)
7. C-type lectin domain family 12 member A: CLEC12A (C-type lectin domain family 12 member A)